Text mining of the figure suggests these Homo sapiens genes: CXCR4, ICAM1, CXCL2, CXCR2, CXCL12, CD99, CCL21, CD86

Caption: Regulation of myeloid cell behaviors and functions by the circadian clock. The circadian clock orchestrates the rhythmic patterns in various aspects of myeloid cell activities, encompassing their circulation, recruitment to lymph nodes, tissue infiltration, maturation, as well as the synthesis and release of cytokines, antigen processing, and subsequent immune responses. Circadian rhythms are orchestrated via distinct pathways, notably the CXCL2/CXCR2 and CXCL12/CXCR4 axes, and are subject to modulation by regulators such as CXCL5, PSGL‐1, CD86, and MHCII. Furthermore, a variety of regulatory elements, including NF‐κB, AP1, and MAPK, are instrumental in the precise modulation of myeloid cell behaviors and functions.Notably, DCs are categorized into two developmental lineages: a myeloid lineage, shared with phagocytes, and a lymphoid lineage, shared with T cells. AP‐1, activator protein‐1; CCL, CC chemokine ligand; DC, dendritic cell; ICAM‐1, intercellular adhesion molecule‐1; JAM, junctional adhesion molecule; LYVE‐1, lymphatic vessel endothelial hyaluronan receptor 1; MAPK, mitogen‐activated protein kinase; MHC, major histocompatibility complex; PSGL‐1, P‐selectin glycoprotein ligand‐1
Paper: The role of circadian clock in regulating cell functions: implications for diseases. Yanke Lin, et al. MedComm (2020). 2024 Mar;5(3). PMC10925886, F3
Pathway figure: Myeloid cell behaviors and functions by the circadian clock
